Text mining of the figure suggests these Homo sapiens genes: CD44, ABCC5, OTUB1, SLC7A11, KEAP1, USP11, MIB1
Text mining of the figure suggests these Mus musculus genes: Cd44, Abcc5, Otub1, H2-S, Slc7a11, jb, Keap1, Usp11, Mib1

Caption: Although TFR1 facilitates iron uptake, it will be degraded by β-TRCP ubiquitin ligase leading to ferroptosis resistance. OTUB1 or ABCC5 inhibits SLC7A11 ubiquitination and degradation, and CD44 or H2S-mediated persulfidation of OTUB1 enhances this event. However, it is unclear the mechanism of SLC7A11 degradation in proteasome. MIB1 ubiquitin ligase induces NRF2 ubiquitination and degradation, which is reversed by USP11 deubiquitinating enzyme. Under base condition, the interaction of KEAP1 with NRF2 recruits Cul3-RBX1 ubiquitin ligase to NRF2 for proteasomal-dependent degradation in response to ferroptosis inducers (RSL3, cetuximab). However, in response to oxidative stress, KEAP1 dissociates from NRF2 and increases NRF2 protein stability resulting in ferroptosis resistance. Although p14(ARF)/p53 pathway inhibits SLC7A11 resulting in ferroptosis sensitivity, p14(ARF) is degraded by CRL2-KLHDC3 ubiquitin ligase, which in turn causes ferroptosis resistance.
Paper: Role of ferroptosis on tumor progression and immunotherapy. Deting Gong, et al. Cell Death Discov. 2022;8:427. PMC9605952, F2
Pathway figure: Ubiquitination on ferroptosis
